Reaction: 2-chloro-2-hydroxyethyl-CoM:2-mercaptoethanesulfonate lyase (epoxyalkane-ring-forming)
KEGG reaction R11899

[Equation]
Chloroethylene oxide + Coenzyme M <=> 2-Chloro-2-hydroxyethyl-CoM

[Compounds]
  Coenzyme M (C03576, C2H6O3S2)
  Chloroethylene oxide (C20303, C2H3ClO)
  2-Chloro-2-hydroxyethyl-CoM (C21753, C4H9ClO4S2)

[Substrate-product pairs]
  Chloroethylene oxide / 2-Chloro-2-hydroxyethyl-CoM (RC01464)

[Pathways]
  Chloroalkane and chloroalkene degradation (map00625)
  Microbial metabolism in diverse environments (map01120)

[Enzymes]
  2-hydroxypropyl-CoM lyase (EC 4.4.1.23)

[Orthologs]
  2-hydroxypropyl-CoM lyase (etnE, K22363)
